A drug

Properties:
  Formula: C22H30Cl2N10. (C6H12O7)2
  Exact mass: 896.3198
  Mol weight: 897.75

Efficacy:
  Antibacterial, Disinfectant, Cell membrane function inhibitor

Targets:
  Lipopolysaccharide
  Lipoteichoic acid

This drug is Chlorhexidine gluconate (JP19/USP).
KEGG drug D00858
Also called: Hibiclens (TN); Peridex (TN); Periogard (TN)

Products:
  ACCLEAN CHLORHEXIDINE GLUCONATE 0.12% ORAL RINSE (Henry Schein), ACCLEAN CHLORHEXIDINE GLUCONATE 0.12% ORAL RINSE (Xttrium Laboratories), ACCLEAN CHLORHEXIDINE GLUCONATE 0.12% ORAL RINSE (Xttrium Laboratories), CHLORHEXIDINE GLUCONATE (A-S Medication Solutions), CHLORHEXIDINE GLUCONATE (ATLANTIC BIOLOGICALS CORP.), CHLORHEXIDINE GLUCONATE (Atlantic Biologicals Corps.), CHLORHEXIDINE GLUCONATE (Benco Dental), CHLORHEXIDINE GLUCONATE (Darby Dental Supply), CHLORHEXIDINE GLUCONATE (Den-mat Holdings), CHLORHEXIDINE GLUCONATE (Lyne Laboratories), CHLORHEXIDINE GLUCONATE (Major Pharmaceuticals), CHLORHEXIDINE GLUCONATE (Medline Industries), CHLORHEXIDINE GLUCONATE (NuCare Pharmaceuticals), CHLORHEXIDINE GLUCONATE (PAI Holdings), CHLORHEXIDINE GLUCONATE (Preferred Pharmaceuticals), CHLORHEXIDINE GLUCONATE (Proficient Rx LP), CHLORHEXIDINE GLUCONATE (REMEDYREPACK), CHLORHEXIDINE GLUCONATE (VistaPharm), CHLORHEXIDINE GLUCONATE (Xttrium Laboratories), CHLORHEXIDINE GLUCONATE (Xttrium Laboratories), CHLORHEXIDINE GLUCONATE (Xttrium Laboratories), CHLORHEXIDINE GLUCONATE (Xttrium Laboratories), CHLORHEXIDINE GLUCONATE (Xttrium Laboratories), CHLORHEXIDINE GLUCONATE 0.12% ORAL RINSE (Chartwell RX), CHLORHEXIDINE GLUCONATE 0.12% ORAL RINSE (Sage Products LLC), CHLORHEXIDINE GLUCONATE 0.12% ORAL RINSE (Xttrium Laboratories), CHLORHEXIDINE GLUCONATE ORAL RINSE (Atlantic Biologicals Corp.), CHLORHEXIDINE GLUCONATE ORAL RINSE (Brisk Pharmaceuticals), CHLORHEXIDINE GLUCONATE ORAL RINSE (NuCare Pharmaceuticals), CHLORHEXIDINE GLUCONATE ORAL RINSE (Rising Pharma Holdings), CHLORHEXIDINE GLUCONATE, 0.12% ORAL RINSE (American Health Packaging), CHLORHEXIDINE GLUCONATE, 0.12% ORAL RINSE SOLUTION (A2A Integrated Pharmaceuticals), CHLORHEXIDINE GLUCONATE, 0.12% ORAL RINSE SOLUTION (Bajaj Medical), CHLORHEXIDINE GLUCONATE, 0.12% ORAL RINSE SOLUTION (Kesin Pharma Corporation), CLEANCARE CHLORHEXIDINE GLUCONATE 0.12% ORAL RINSE (Safco Dental Supply LLC), CLEANCARE CHLORHEXIDINE GLUCONATE 0.12% ORAL RINSE (Safco Dental Supply LLC), DASH CHLORHEXIDINE GLUCONATE 0.12% ORAL RINSE (Cardinal Health 107), DASH CHLORHEXIDINE GLUCONATE 0.12% ORAL RINSE (Cardinal Health 107), DASH CHLORHEXIDINE GLUCONATE 0.12% ORAL RINSE (Natco Pharma USA LLC), MAJOR ORAL RINSE (Cardinal Health 107), MAJOR ORAL RINSE (Cardinal Health 107), NUPRO CHLORHEXIDINE GLUCONATE (Dentsply LLC. Professional Division Trading as "DENTSPLY Professional"), NUPRO CHLORHEXIDINE GLUCONATE (Xttrium Laboratories), PERIOGARD ALCOHOL FREE (ATLANTIC BIOLOGICALS CORP.), PERIOGARD ALCOHOL FREE (Colgate Oral Pharmaceuticals), PERIOGARD ALCOHOL FREE (Colgate Oral Pharmaceuticals), SKY ORAL RINSE (McKesson)

Classification:
  Anatomical Therapeutic Chemical (ATC) classification > A ALIMENTARY TRACT AND METABOLISM > A01 STOMATOLOGICAL PREPARATIONS > A01A STOMATOLOGICAL PREPARATIONS > A01AB Antiinfectives and antiseptics for local oral treatment > A01AB03 Chlorhexidine
  Anatomical Therapeutic Chemical (ATC) classification > B BLOOD AND BLOOD FORMING ORGANS > B05 BLOOD SUBSTITUTES AND PERFUSION SOLUTIONS > B05C IRRIGATING SOLUTIONS > B05CA Antiinfectives > B05CA02 Chlorhexidine
  Anatomical Therapeutic Chemical (ATC) classification > D DERMATOLOGICALS > D08 ANTISEPTICS AND DISINFECTANTS > D08A ANTISEPTICS AND DISINFECTANTS > D08AC Biguanides and amidines > D08AC02 Chlorhexidine
  Anatomical Therapeutic Chemical (ATC) classification > D DERMATOLOGICALS > D09 MEDICATED DRESSINGS > D09A MEDICATED DRESSINGS > D09AA Medicated dressings with antiinfectives > D09AA12 Chlorhexidine
  Anatomical Therapeutic Chemical (ATC) classification > R RESPIRATORY SYSTEM > R02 THROAT PREPARATIONS > R02A THROAT PREPARATIONS > R02AA Antiseptics > R02AA05 Chlorhexidine
  Anatomical Therapeutic Chemical (ATC) classification > S SENSORY ORGANS > S01 OPHTHALMOLOGICALS > S01A ANTIINFECTIVES > S01AX Other antiinfectives > S01AX09 Chlorhexidine
  Anatomical Therapeutic Chemical (ATC) classification > S SENSORY ORGANS > S02 OTOLOGICALS > S02A ANTIINFECTIVES > S02AA Antiinfectives > S02AA09 Chlorhexidine
  Anatomical Therapeutic Chemical (ATC) classification > S SENSORY ORGANS > S03 OPHTHALMOLOGICAL AND OTOLOGICAL PREPARATIONS > S03A ANTIINFECTIVES > S03AA Antiinfectives > S03AA04 Chlorhexidine
  USP drug classification > Dental and Oral Agents > Chlorhexidine
  Therapeutic category of drugs in Japan > 2  Agents affecting individual organs > 26  Epidermides > 261  Antimicrobial agents > 2619  Others
  Classification of Japanese OTC drugs > Agents for respiratory organs > 27 Gargles
  Classification of Japanese OTC drugs > Agents for integumentary system > 54 Disinfectants (incl. special bandages)
  Classification of Japanese OTC drugs > Agents for integumentary system > 56 Purulent skin remedies
  Classification of Japanese OTC drugs > Agents for sanitation > 81 Disinfectants
  Risk category of Japanese OTC drugs > Second-class OTC drugs > Inorganic and organic chemicals > Chlorhexidine
  Drugs listed in the Japanese Pharmacopoeia > Chemicals

Comment:
  Biguanide
  Same as: C08038
  Therapeutic category: 2619
  ATC code: A01AB03 B05CA02 D08AC02 D09AA12 R02AA05 S01AX09 S02AA09 S03AA04
  Chemical structure group: DG00001
  Product (DG00001): D00858<JP/US>
  Product (mixture): D10301<JP>

Cross-references:
  CAS: 18472-51-0
  PubChem: 7847923
  ChEBI: 28312
  LigandBox: D00858
  J-GLOBAL: J231.135F
